Organism: Homo sapiens

Regulation collected from pathway and interaction resources:
- AR (Androgen receptor) regulates transcription of [this gene product] [HTRIdb; PMID 20610535]

Intercellular roles and location: intracellular

Target: TTI2
Identifier: Q6NXR4
Protein name: TELO2-interacting protein 2